Organism: Rhodopseudomonas palustris (strain BisB5)

Sub-pathway: CO(2) and formate from oxalate
Step 1 of 2: Formyl-CoA:oxalate CoA-transferase, gene frc (RPD_2027), UniProt Q139H7, EC 2.8.3.16
  formyl-CoA + oxalate = oxalyl-CoA + formate [RHEA:16545]
  Evidence for the pathway: by sequence model

Pathway: oxalate degradation (metabolic intermediate degradation) in Rhodopseudomonas palustris (strain BisB5).
